Organism: Arabidopsis thaliana
Source: PlantGSEA

Genes (74):
AT5G47590 BXL1 SIP2 AT5G54300 IVD TIFY8 ALDH7B4 KTI1 AT3G54500 AT3G45730 SDP1 PP2-A13 AT1G19530 AGT3 AT4G33150 AT2G45300 AT1G58025 BCB UMAMIT33 AT5G57910 AT3G51730 bZIP1 NYE1 AT1G04290 MGL
BCE2 SEN1 LHT1 AT2G05540 Fes1A OBE2 WRKY29 AT4G15610 HB-12 HFR1 PRR7 PLA2A AT1G05340 TPX2 J11 AT3G30390 AT2G20670 ALDH6B2 AT1G23120 GLYI7 DIN10 AT2G30600 MCCB PSY1 AT4G22470
FRA8 WRKY6 AT2G39710 UKL3 BGAL4 TPS11 GDH2 ERD5 BCAT-2 AT4G01030 HVA22C NAC3 AT3G62790 RAB18 MYB2 WES1 Rap2.6L AT1G06560 AT5G64190 AT2G26790 AT5G57655 HGO AT5G56100 NYC1

Gene list: CHANG_AZA-DC+TSA_UP
Aza-dC+TSA upregulated (TableS1 PubmedID:15516340)
Collection: Literature
